Relations of Homo sapiens PIPSL in Comparative Toxicogenomics Database, through Pathway Commons
Gene-to-gene relations here were derived automatically, often by joining two papers through a shared chemical. They need not mean that one gene acts on the other.

PIPSL is affected by CGP 52608 [PMID 28238834]; coumarin [PMID 35688186]; valproic acid [PMID 29154799].
PIPSL is in a complex with RORA.